MNXR186246: fusaridione synthetase

Reaction: 4 S-adenosyl-L-homocysteine + 6 CO2 + a (5E,7E,9E,11E,13E)-3,7,11,13-tetramethylpentadeca-5,7,9,11,13-pentaene-2,4-dioyl-[acp] + 5 NADP(+) + 7 CoA + 5 H2O = acetyl-CoA + 6 malonyl-CoA + 4 S-adenosyl-L-methionine + 5 NADPH + ACP
Not balanced or not checked.
Compounds:
- S-adenosyl-L-homocysteine (MNXM1102167; chebi:57856), C14H20N6O5S, charge 0, SMILES NC1=NC=NC2=C1N=CN2[C@@H]1O[C@H](CSCC[C@H]([NH3+])C(=O)[O-])[C@@H](O)[C@H]1O
- CO2 (MNXM13; chebi:16526), CO2, charge 0, SMILES O=C=O
- a (5E,7E,9E,11E,13E)-3,7,11,13-tetramethylpentadeca-5,7,9,11,13-pentaene-2,4-dioyl-[acp] (MNXM147638; metacycM:CPD-17997), C32H47N3O10PS*2, charge -1, SMILES [*]N[C@@H](COP(=O)([O-])OCC(C)(C)[C@@H](O)C(=O)NCCC(=O)NCCSC(=O)C(C)C(=O)/C=C/C(C)=C/C=C/C(C)=C/C(C)=C/C)C([*])=O
- NADP(+) (MNXM5; chebi:58349), C21H25N7O17P3, charge -3, SMILES NC(=O)C1=CC=C[N+]([C@@H]2O[C@H](COP(=O)([O-])OP(=O)([O-])OC[C@H]3O[C@@H](N4C=NC5=C4N=CN=C5N)[C@H](OP(=O)([O-])[O-])[C@@H]3O)[C@@H](O)[C@H]2O)=C1
- CoA (MNXM727276; chebi:57287), C21H32N7O16P3S, charge -4, SMILES CC(C)(COP(=O)([O-])OP(=O)([O-])OC[C@H]1O[C@@H](N2C=NC3=C2N=CN=C3N)[C@H](O)[C@@H]1OP(=O)([O-])[O-])[C@@H](O)C(=O)NCCC(=O)NCCS
- H2O (WATER; mnx:WATER), H2O, charge 0, SMILES [H]O[H]
- acetyl-CoA (MNXM1104266; chebi:57288), C23H34N7O17P3S, charge -4, SMILES CC(=O)SCCNC(=O)CCNC(=O)[C@H](O)C(C)(C)COP(=O)([O-])OP(=O)([O-])OC[C@H]1O[C@@H](N2C=NC3=C2N=CN=C3N)[C@H](O)[C@@H]1OP(=O)([O-])[O-]
- malonyl-CoA (MNXM1106093; chebi:57384), C24H33N7O19P3S, charge -5, SMILES CC(C)(COP(=O)([O-])OP(=O)([O-])OC[C@H]1O[C@@H](N2C=NC3=C2N=CN=C3N)[C@H](O)[C@@H]1OP(=O)([O-])[O-])[C@@H](O)C(=O)NCCC(=O)NCCSC(=O)CC(=O)[O-]
- S-adenosyl-L-methionine (MNXM1363767; chebi:59789), C15H23N6O5S, charge 1, SMILES C[S+](CC[C@H]([NH3+])C(=O)[O-])C[C@H]1O[C@@H](N2C=NC3=C2N=CN=C3N)[C@H](O)[C@@H]1O
- NADPH (MNXM738702; chebi:57783), C21H26N7O17P3, charge -4, SMILES NC(=O)C1=CN([C@@H]2O[C@H](COP(=O)([O-])OP(=O)([O-])OC[C@H]3O[C@@H](N4C=NC5=C4N=CN=C5N)[C@H](OP(=O)([O-])[O-])[C@@H]3O)[C@@H](O)[C@H]2O)C=CC1
- ACP (MNXM740696; seedM:cpd11493)

The same reaction in each source database:
- ModelSEED rxn45344 (fusaridione synthetase): 5 NADPH + 4 S-Adenosyl-L-methionine + Acetyl-CoA + 7 H+ + 6 Malonyl-CoA + ACP = 5 H2O + 5 NADP + 7 CoA + 6 CO2 + 4 S-Adenosyl-homocysteine + CPD-17997
